Caption: Synthetic pathway of compounds 4.
Paper: Synthesis and Study of New Quinolineaminoethanols as Anti-Bacterial Drugs. Pierre Laumaillé, et al. Pharmaceuticals (Basel). 2019 Jun;12(2):91. PMC6630482, S1
Pathway figure: Synthetic pathway of compounds 4
